Organism: Citrobacter koseri (strain ATCC BAA-895 / CDC 4225-83 / SGSC4696)

Member: Phosphatidylglycerol--prolipoprotein diacylglyceryl transferase, gene lgt (CKO_04195), UniProt A8AP43, EC 2.5.1.145
  L-cysteinyl-[prolipoprotein] + a 1,2-diacyl-sn-glycero-3-phospho-(1'-sn-glycerol) = an S-1,2-diacyl-sn-glyceryl-L-cysteinyl-[prolipoprotein] + sn-glycerol 1-phosphate + H(+) [RHEA:56712]
  Location: Cell inner membrane; Multi-pass membrane protein
  Function: Catalyzes the transfer of the diacylglyceryl group from phosphatidylglycerol to the sulfhydryl group of the N-terminal cysteine of a prolipoprotein, the first step in the formation of mature lipoproteins.
  Evidence for the pathway: by sequence model

Pathway: lipoprotein biosynthesis (diacylglyceryl transfer) (protein modification) in Citrobacter koseri (strain ATCC BAA-895 / CDC 4225-83 / SGSC4696).
